2-heptyl-3-hydroxy-4-quinolone (cpd17085) in ModelSEED biochemistry

formula C16H21NO2, charge 0

Formed in:
- 2-heptyl-3-hydroxy-4-quinolone [inside] <=> 2-heptyl-3-hydroxy-4-quinolone [outside] (rxn13924)
- O2 + FADH2 + 2-heptyl-4-quinolone <=> H2O + FAD + 2-heptyl-3-hydroxy-4-quinolone (rxn13925)